Curated chemical-gene interactions, Comparative Toxicogenomics Database
Organism: organism not stated

Interactions in context:
- the compound binds to and results in increased activity of HTR1A protein (PMID 11907181)

Compound: 1-(3-(4-(3-chlorophenyl)-1-piperazinyl)propyl)-3,4-dihydro-5-methoxy-2(1H)-quinolinone (MeSH C404207)
